Haemophilus influenzae infection
KEGG disease H00304
Category: Bacterial infectious disease

Haemophilus influenzae type b (Hib) infections are a major cause of severe infections in children between 2 months and 5 years of age worldwide. It affects approximately 25000 patients each year. Severity of the symptoms of Hib infection depends on the patient's age, and infants between 4 months and 1 year of age are at highest risk for meningitis. Invasive disease due to Hib may produce various clinical syndromes including meningitis, arthritis, pneumonia, cellulitis, osteomyelitis, and epiglottitis. Mucosal infections, such as bronchitis, sinusitis and conjunctivitis, and otitis media, can also be caused by Hib, but they are considered to be noninvasive disease.

Pathogens
  Haemophilus influenzae

Classification
  Human diseases in ICD-11 classification > 01 Certain infectious or parasitic diseases > Non-viral and unspecified infections of the central nervous system > 1D01  Infectious meningitis, not elsewhere classified
  Human diseases in ICD-11 classification > 12 Diseases of the respiratory system > Lung infections > CA40  Pneumonia
  Human diseases in ICD-11 classification > 12 Diseases of the respiratory system > Lung infections > CA42  Acute bronchitis
  Genome-based classification of infectious diseases > Bacterial infections > Infections caused by other gamma proteobacteria
  Infectious diseases by law in Japan [br08406.html]

Comment
  American Indians and Alaskan Eskimos are at increased risk specifically for meningitis caused by Hib.

Cross-references
  ICD-11: 1D01.00 CA40.02 CA42.4
  MeSH: D006192

References
  Janai H et al. Invasive Haemophilus influenzae type B infections: a continuing challenge. Am J Infect Control 18:160-6 (1990) PMID:2194406
  Ladhani SN. Two decades of experience with the Haemophilus influenzae serotype b conjugate vaccine in the United Kingdom. Clin Ther 34:385-99 (2012) PMID:22244051 [drug]
  Fitzwater SP et al. Haemophilus influenzae type b conjugate vaccines: considerations for vaccination schedules and implications for developing countries. Hum Vaccin 6:810-8 (2010) PMID:20980793 [drug]
  Gilbert GL. Epidemiology and prevention of invasive Haemophilus influenzae type b infection. Aust Paediatr J 23:323-7 (1987) PMID:3325012
